Abhd2 (MGI:MGI:1914344)
GO-CAM causal activity model. Organism: Mus musculus.

Annotated activities:
- Abhd2 acts causally upstream of or within response to wounding [mutant phenotype: PMID 15721306]
- Abhd2 acts causally upstream of or within negative regulation of cell migration [mutant phenotype: PMID 15721306]